Suppression of Keap1 cysteine oxidation
Key event 2385, AOP-Wiki

Level of organisation: Molecular
Downstream events: NFE2/Nrf2 repression

Part of:
- Suppression of Keap1 cysteine oxidation leading to liver inflammation (AOP 615, as molecular initiating event)